Drug: Freeze-dried human fibrinogen
KEGG drug D08792

Efficacy
* Hemostatic, Replenisher (fibrinogen)

Class
* Blood modifier agent
* DG02016  Hemostatics
* DG02014  Blood coagulation accelerant
* DG02013  Blood coagulation factor

Classification
* Anatomical Therapeutic Chemical (ATC) classification > B BLOOD AND BLOOD FORMING ORGANS > B02 ANTIHEMORRHAGICS > B02B VITAMIN K AND OTHER HEMOSTATICS > B02BB Fibrinogen > B02BB01 Fibrinogen, human
* Therapeutic category of drugs in Japan > 6  Agents against pathologic organisms and parasites > 63  Biological preparations > 634  Human blood preparations > 6343  Plasma preparations
* Drug groups > Blood modifier agent > DG02016  Hemostatics > DG02014  Blood coagulation accelerant > DG02013  Blood coagulation factor > DG00167  Human fibrinogen

Comment
* Therapeutic category: 6343
* ATC code: B02BB01
* Chemical structure group: DG00167
* Product (DG00167): D08792<JP>
* Product (mixture): D08812<JP> D12591<JP/US>

Cross-references
* PubChem: 96025475
